Prognostic and Predictive Role of Body Composition in Metastatic Neuroendocrine Tumor Patients Treated with Everolimus: A Real-World Data Analysis
Prognostic and Predictive Role of Body Composition in Metastatic Neuroendocrine Tumor Patients Treated with Everolimus: A Real-World Data Analysis. Nicoletta Ranallo, et al. Cancers (Basel). 2022 Jul;14(13):3231. PMC9264955, F6

mTOR pathway is involved not only in tumor progression but also in lipid metabolism and lypolysis. Adapted from “mTOR Signaling Pathway”, by BioRender.com (2020). Retrieved from https://app.biorender.com/biorender-templates (accessed on 15 June 2022).

Possible Homo sapiens genes, matched automatically to the figure's text: GRB10, DEPTOR, MLST8, RHEB, TSC2, TSC1
Possible Mus musculus genes, matched automatically to the figure's text: Grb10, Deptor, Mlst8, Mtor, Rheb, Tsc2, Tsc1, Rictor
